Organism: Homo sapiens

Ligands in cell-cell communication lists:
1. CER1 (Cerberus): listed by OmniPath ligrecextra; inhibition
2. DKK1 (Dickkopf-related protein 1): listed by OmniPath ligrecextra; inhibition; PMID 11448771, 17804805, 22807036
3. DKK2 (Dickkopf-related protein 2): listed by OmniPath ligrecextra; inhibition
4. DKK4 (Dickkopf-related protein 4): listed by OmniPath ligrecextra; inhibition
5. DRAXIN (Draxin): listed by OmniPath ligrecextra; inhibition
6. FRZB (Secreted frizzled-related protein 3): listed by OmniPath ligrecextra; inhibition
7. IGFBP4 (Insulin-like growth factor-binding protein 4): listed by OmniPath ligrecextra; inhibition
8. NOTUM (Palmitoleoyl-protein carboxylesterase NOTUM): listed by OmniPath ligrecextra; inhibition
9. PORCN (Protein-serine O-palmitoleoyltransferase porcupine): listed by OmniPath ligrecextra; stimulation
10. RSPO1 (R-spondin-1): listed by OmniPath ligrecextra; stimulation
11. RSPO2 (R-spondin-2): listed by OmniPath ligrecextra; stimulation
12. RSPO3 (R-spondin-3): listed by OmniPath ligrecextra; stimulation
13. RSPO4 (R-spondin-4): listed by OmniPath ligrecextra; stimulation
14. SERPINF1 (Pigment epithelium-derived factor): listed by OmniPath ligrecextra; inhibition
15. SFRP1 (Secreted frizzled-related protein 1): listed by OmniPath ligrecextra; inhibition
16. SFRP2 (Secreted frizzled-related protein 2): listed by OmniPath ligrecextra; inhibition
17. SFRP4 (Secreted frizzled-related protein 4): listed by OmniPath ligrecextra; inhibition
18. SFRP5 (Secreted frizzled-related protein 5): listed by OmniPath ligrecextra; inhibition
19. SOST (Sclerostin): listed by OmniPath ligrecextra; inhibition
20. SOSTDC1 (Sclerostin domain-containing protein 1): listed by OmniPath ligrecextra; inhibition
21. WIF1 (Wnt inhibitory factor 1): listed by OmniPath ligrecextra; inhibition

Receptor: WNT3
Protein name: Proto-oncogene Wnt-3